A compound

Properties:
  Formula: C21H20N3. Br
  Exact mass: 393.0841
  Mol weight: 394.31

The compound described above: Ethidium bromide
KEGG compound C11161
Also called: Homidium bromide

Cross-references:
  CAS: 1239-45-8
  PubChem: 13343
  ChEBI: 4883
  NIKKAJI: J257.280J
